A KEGG ortholog group

[Functional classification]
* KEGG Orthology (KO) > Brite Hierarchies > Protein families: genetic information processing > Spliceosome
* Spliceosome > Splicing related RNAs

This ortholog is small Cajal body-specific RNA 13.
KEGG ortholog K27169
Symbol: SCARNA13, U93

[Genes in model organisms]
* Homo sapiens (human): SCARNA13
* Mus musculus (house mouse): Scarna13
* Rattus norvegicus (rat): Scarna13

[References]
* Kiss AM et al. A Cajal body-specific pseudouridylation guide RNA is composed of two box H/ACA snoRNA-like domains. Nucleic Acids Res 30:4643-9 (2002) PMID:12409454
